Pathway: glycolysis
Organism: Shewanella woodyi (strain ATCC 51908 / MS32)

Class: Carbohydrate degradation

Sub-pathway: D-glyceraldehyde 3-phosphate and glycerone phosphate from D-glucose
Step 2 of 4: Glucose-6-phosphate isomerase, gene pgi (Swoo_1279), UniProt B1KIS3, EC 5.3.1.9
  alpha-D-glucose 6-phosphate = beta-D-fructose 6-phosphate [RHEA:11816]
  Location: Cytoplasm
  Evidence for the pathway: by sequence model

Sub-pathway: D-glyceraldehyde 3-phosphate from glycerone phosphate
Step 1 of 1: Triosephosphate isomerase, gene tpiA (Swoo_3565), UniProt B1KRR4, EC 5.3.1.1
  D-glyceraldehyde 3-phosphate = dihydroxyacetone phosphate [RHEA:18585]
  Location: Cytoplasm
  Evidence for the pathway: by sequence model

Sub-pathway: pyruvate from D-glyceraldehyde 3-phosphate
Step 2 of 5: Phosphoglycerate kinase, gene pgk (Swoo_0878), UniProt B1KF21, EC 2.7.2.3
  (2R)-3-phosphoglycerate + ATP = (2R)-3-phospho-glyceroyl phosphate + ADP [RHEA:14801]
  Location: Cytoplasm
  Evidence for the pathway: by sequence model
Step 4 of 5: Enolase, gene eno (Swoo_3350), UniProt B1KPT6, EC 4.2.1.11
  (2R)-2-phosphoglycerate = phosphoenolpyruvate + H2O [RHEA:10164]
  Cofactors: Mg(2+)
  Location: Cytoplasm. Secreted. Cell surface
  Evidence for the pathway: by sequence model
